S ribosomal proteins
Organism: Homo sapiens
Source: HGNC, mainclass

Members (35):
FAU, RPS10, RPS11, RPS12, RPS13, RPS14, RPS15, RPS15A, RPS16, RPS17, RPS18, RPS19, RPS2, RPS20, RPS21, RPS23, RPS24, RPS25, RPS26, RPS27, RPS27A, RPS27L, RPS28, RPS29, RPS3, RPS3A, RPS4X, RPS4Y1, RPS4Y2, RPS5, RPS6, RPS7, RPS8, RPS9, RPSA